YRF1-5 (SGD:S000004459)
Organism: Saccharomyces cerevisiae S288C
Type: Gene Ontology causal activity model

Annotated activities:
- YRF1-5 has DNA helicase activity [PMID 9837911]
- YRF1-5 acts in telomere maintenance via recombination [PMID 9837911]
Other statements:
- YRF1-5 (located in nucleus) [PMID 9837911]